Casp1: innate immunity interactions
Curated in InnateDB. Organism: Mus musculus.

- Casp1 interacts with Casp4 (physical association). coimmunoprecipitation, macrophage, ascites, PMID 19124602; coimmunoprecipitation, bone marrow macrophage, PMID 22002608
- Casp1 interacts with Eno1 (physical association). coimmunoprecipitation, macrophage, ascites, PMID 19124602
- Casp1 interacts with Flii (physical association). anti tag coimmunoprecipitation, epithelial cell, kidney cell line, PMID 23942110
- Casp1 interacts with Irf8 (physical association; Casp1 dna). chromatin immunoprecipitation array, macrophage, ascites, PMID 21731497
- Casp1 interacts with Mir92-1 (transcriptional regulation; Mir92-1 rna, Casp1 rna). enzymatic study, fibroblast, embryonic fibroblast cell line, PMID 23355465
- Casp1 interacts with Nlrp1b (physical association). anti tag coimmunoprecipitation, kidney cell line, PMID 19124602
- Casp1 interacts with Nlrp3 (physical association). anti bait coimmunoprecipitation, blood, PMID 23994575
- Cleavage reaction involving Casp1 and Casp7 (cleavage; Casp1 as enzyme, Casp7 as enzyme target). protease assay, PMID 18667412
- Cleavage reaction involving Casp1 and Il1b (cleavage reaction; Casp1 as enzyme, Il1b as enzyme target; Il1b dna). protease assay, PMID 18725521
- Cleavage reaction involving PARK2 and Casp1 (cleavage; Casp1 as enzyme, PARK2 as enzyme target). protease assay, embryonic kidney cell line, PMID 12692130
- Cleavage reaction involving PSEN1 and Casp1 (cleavage; Casp1 as enzyme, PSEN1 as enzyme target). protease assay, PMID 10069390
- Cleavage reaction involving PSEN2 and Casp1 (cleavage; Casp1 as enzyme, PSEN2 as enzyme target). protease assay, PMID 10069390
- Complex of 4 interactors (physical association). anti bait coimmunoprecipitation, peritoneal macrophage, peritoneum, PMID 23942110
- Complex of 4 interactors (physical association). anti tag coimmunoprecipitation, macrophage, bone marrow-derived macrophage, PMID 22885697
- Stat4 interacts with Casp1 (transcriptional regulation; Casp1 dna). chromatin immunoprecipitation array, CD4-positive helper T cell, PMID 19710469